benzo(f)quinoline
Danio rerio, Comparative Toxicogenomics Database, MeSH C039108

Benzo(f)quinoline results in increased expression of mRNA:
- cyp1a (PMID 28186253)

Interactions in context:
- benzo(f)quinoline binds to and results in increased activity of AHR1A protein (PMID 28186253)
- benzo(f)quinoline binds to and results in increased activity of AHR1B protein (PMID 28186253)
- benzo(f)quinoline binds to and results in increased activity of AHR2 protein (PMID 28186253)

Effects on cell and tissue processes:
- [benzo(f)quinoline affects larval development] which affects axis specification, in Body Regions (PMID 29094189)
- [benzo(f)quinoline affects larval development] which affects caudal fin development, in Body Regions (PMID 29094189)
- [benzo(f)quinoline affects larval behavior] which affects chemosensory behavior (PMID 29094189)
- [benzo(f)quinoline affects larval development] which affects circulatory system development, in Body Regions (PMID 29094189)
- benzo(f)quinoline affects embryo development, in Embryo, Nonmammalian (PMID 29094189)
- [benzo(f)quinoline affects larval development] which affects eye development, in Body Regions (PMID 29094189)
- benzo(f)quinoline affects larval behavior (PMID 29094189)
- [benzo(f)quinoline affects larval behavior] which affects optomotor response (PMID 29094189)
- benzo(f)quinoline affects larval development, in Body Regions (PMID 29094189)
- benzo(f)quinoline affects larval development, in Yolk Sac (PMID 29094189)
- benzo(f)quinoline affects larval development, in Jaw (PMID 29094189)
- [benzo(f)quinoline affects larval development] which affects pectoral fin development, in Body Regions (PMID 29094189)
- [benzo(f)quinoline affects larval development] which affects pericardium development, in Body Regions (PMID 29094189)
- [benzo(f)quinoline affects larval development] which affects somite development, in Body Regions (PMID 29094189)
- [benzo(f)quinoline affects larval development] which affects thigmotaxis, in Body Regions (PMID 29094189)
- benzo(f)quinoline affects locomotion, in Embryo, Nonmammalian (PMID 29094189)
- benzo(f)quinoline affects notochord development, in Embryo, Nonmammalian (PMID 29094189)
- benzo(f)quinoline affects regulation of embryonic development, in Embryo, Nonmammalian (PMID 28186253)
